MNXR177310: RXN-8756.c

Reaction: 5-hydroxy-6-methylpyridine-3,4-dicarboxylate = 5-formyl-3-hydroxy-2-methylpyridine-4-carboxylate + H2O
Not balanced or not checked.
Compounds:
- 5-hydroxy-6-methylpyridine-3,4-dicarboxylate (MNXM3187; chebi:77620), C8H5NO5, charge -2, SMILES CC1=C([O-])C(C(=O)[O-])=C(C(=O)[O-])C=[NH+]1
- 5-formyl-3-hydroxy-2-methylpyridine-4-carboxylate (MNXM35254; chebi:140633), C8H6NO4, charge -1, SMILES CC1=NC=C(C=O)C(C(=O)[O-])=C1O
- H2O (WATER; mnx:WATER), H2O, charge 0, SMILES [H]O[H]

The same reaction in each source database:
- ModelSEED rxn25129 (RXN-8756.c): H2O + 5-formyl-3-hydroxy-2-methylpyidine-4-carboxylate = 3 H+ + 3-Hydroxy-2-methylpyridine-4,5-dicarboxylate
